Ppid (MGI:MGI:1914988)
Organism: Mus musculus
Type: Gene Ontology causal activity model

Annotated activities:
- Ppid has FK506 binding [author statement supported by traceable reference: PMID 8812478]
- Ppid has peptidyl-prolyl cis-trans isomerase activity [sequence similarity: PMID 8812478]